Reaction: (2E)-2-hydroxypenta-2,4-dienoate (MNXM1107795) + H(+) (MNXM1) + NH4(+) (MNXM729302) + chloride (MNXM735978) = L-2-amino-4-chloropent-4-enoate (MNXM4023) + H2O (WATER)
Mass and charge balanced.

The same reaction in each source database:
- KEGG: 2-Amino-4-chloro-4-pentenoic acid + H2O <=> 2-Hydroxy-2,4-pentadienoate + Cl- + Ammonia
- ModelSEED: H2O + L-2-Amino-4-chloropent-4-enoate = NH3 + H+ + Cl- + Oxopent-4-enoate

Names: L-2-amino-4-chloropent-4-enoate chloride-lyase (deaminating); L-2-Amino-4-chloropent-4-enoate chloride-lyase (deaminating); R02605; L-2-amino-4-chloropent-4-enoate dehydrochlorinase
EC numbers: 4.5.1.4 (L-2-amino-4-chloropent-4-enoate dehydrochlorinase)
Source identifiers: KEGG R02605, ModelSEED rxn06188
MetaNetX MNXR107611
